Transcription factor: KMT2B (lysine methyltransferase 2B)
Species: Homo sapiens
Database: CollecTRI
Content: signed transcription factor to target gene interactions collected from curated and text-mined resources

Targets with no sign in the literature, counted as activated by default (15):
- GHRHR (growth hormone releasing hormone receptor): ExTRI; PMID 22713656
- HHAT (hedgehog acyltransferase): ExTRI; PMID 9118942
- HOXC10 (homeobox C10): ExTRI; PMID 22143955
- HOXC13 (homeobox C13): ExTRI; PMID 19922474
- HOXC6 (homeobox C6): ExTRI; PMID 21683083
- HRH4 (histamine receptor H4): ExTRI; PMID 23249737
- KMT2D (lysine methyltransferase 2D): ExTRI; PMID 23249737
- ME2 (malic enzyme 2): ExTRI; PMID 23249737
- MMP9 (matrix metallopeptidase 9): ExTRI; PMID 19219072
- NFKBIA (NFKB inhibitor alpha): ExTRI; PMID 19219072
- PCNA (proliferating cell nuclear antigen): ExTRI; PMID 16951254
- PRMT5 (protein arginine methyltransferase 5): ExTRI; PMID 23249737
- PRMT7 (protein arginine methyltransferase 7): ExTRI; PMID 23249737
- SCARB1 (scavenger receptor class B member 1): ExTRI; PMID 23192982
- TXN2 (thioredoxin 2): ExTRI; PMID 9118942
